cyathin A3 + acetyl-CoA = 11-O-acetylcyathin A3 + CoA
Rhea reaction RHEA:75571

Left side:
- cyathin A3: CHEBI:3985; formula C20H30O3, charge 0; SMILES CC(C)C1=C2[C@H]3C[C@@H](O)C(CO)=CC(=O)[C@]3(C)CC[C@@]2(C)CC1
- acetyl-CoA [acetyl-CoA(4−)]: CHEBI:57288; formula C23H34N7O17P3S, charge -4; SMILES CC(=O)SCCNC(=O)CCNC(=O)[C@H](O)C(C)(C)COP(=O)([O-])OP(=O)([O-])OC[C@H]1O[C@@H](n2cnc3c(N)ncnc32)[C@H](O)[C@@H]1OP(=O)([O-])[O-]
Right side:
- 11-O-acetylcyathin A3: CHEBI:194355; formula C22H32O4, charge 0; SMILES CC(=O)O[C@@H]1C[C@@H]2C3=C(C(C)C)CC[C@]3(C)CC[C@@]2(C)C(=O)C=C1CO
- CoA [coenzyme A(4−)]: CHEBI:57287; formula C21H32N7O16P3S, charge -4; SMILES CC(C)(COP(=O)([O-])OP(=O)([O-])OC[C@H]1O[C@@H](n2cnc3c(N)ncnc32)[C@H](O)[C@@H]1OP(=O)([O-])[O-])[C@@H](O)C(=O)NCCC(=O)NCCS
Reaction SMILES (left to right): [H][C@]12C[C@@H](O)C(CO)=CC(=O)[C@]1(C)CC[C@@]1(C)CC/C(C(C)C)=C\12.CC(=O)SCCNC(=O)CCNC(=O)[C@H](O)C(C)(C)COP(=O)([O-])OP(=O)([O-])OC[C@H]1O[C@@H](N2C=NC3=C2N=CN=C3N)[C@H](O)[C@@H]1OP(=O)([O-])[O-]>>[H][C@]12C[C@@H](OC(C)=O)C(CO)=CC(=O)[C@]1(C)CC[C@@]1(C)CCC(C(C)C)=C12.CC(C)(COP(=O)([O-])OP(=O)([O-])OC[C@H]1O[C@@H](N2C=NC3=C2N=CN=C3N)[C@H](O)[C@@H]1OP(=O)([O-])[O-])[C@@H](O)C(=O)NCCC(=O)NCCS
Status: approved, chemically balanced.
Cross-references: MetaCyc RXN-23556

Enzymes curated in Swiss-Prot (1 proteins, 1 organisms):
- Hericium erinaceus (Lion's mane mushroom) (Hydnum erinaceus): eriL, Acetyltransferase eriL (P0DO28; physiological direction left-to-right; experimental; PMID:28371074)

Literature: PMID:31535864
